Reaction: H(+) (MNXM1) [side 1] + ADP (MNXM40333) [side 1] + 5,8,11,14,17-Eicosapentenoic Acid (MNXM744455) [side 2] + phosphate (MNXM9) [side 1] = ATP (MNXM3) [side 1] + 5,8,11,14,17-Eicosapentenoic Acid (MNXM744455) [side 1] + H2O (WATER) [side 1]
Mass and charge balanced. Transport between compartments.

The same reaction in each source database:
- BiGG: ADP C10H12N5O10P2 [cytosol] + H+ [cytosol] + Phosphate [cytosol] + 5,8,11,14,17-Eicosapentenoic Acid [extracellular] = ATP C10H12N5O13P3 [cytosol] + H2O H2O [cytosol] + 5,8,11,14,17-Eicosapentenoic Acid [cytosol]
- VMH: Water [cytosol] + ATP [cytosol] + 5,8,11,14,17-Eicosapentenoic Acid [cytosol] => h [cytosol] + ADP [cytosol] + hydrogenphosphate [cytosol] + 5,8,11,14,17-Eicosapentenoic Acid [extracellular]

Names: Transport of 5, 8, 11, 14, 17-Eicosapentenoic Acid, Extracellular Space

Source identifiers: BiGG 5EIPENCte, VMH 5EIPENCte
MetaNetX MNXR154056
